Organism: Homo sapiens
Source: HPMR, subsubclass

Members (14):
GPR119, GPR26, GPR78, HTR1A, HTR1B, HTR1E, HTR1F, HTR2A, HTR2B, HTR2C, HTR4, HTR5A, HTR6, HTR7

Category: Serotonin